Caption: The natural pathway for the biosynthesis of TDP-d-desosamine (43) and the glycosylated methymycin/pikromycin derivatives (187, 219–221) produced by S. venezuelae are shown in the boxed pathway. Disruption of individual des genes (highlighted in blue), combined with heterologus expression of foreign genes (highlighted in red) was used to engineer a variety of novel, glycosylated macrolide derivatives (222–232).
Paper: Natural Product Sugar Biosynthesis and Enzymatic Glycodiversification. Christopher J. Thibodeaux, et al. Angew Chem Int Ed Engl. ;47(51):9814-9859. PMC2796923, F8
Pathway figure: Natural Product Sugar Biosynthesis and Enzymatic Glycodiversification
